# Luseogliflozin hydrate (JAN)
KEGG drug D10195
Also called: Lusefi (TN)

Properties:
  Formula: C23H30O6S. xH2O

Efficacy:
  Antidiabetic, SGLT-2 inhibitor

Targets:
  SLC5A2 (SGLT2)

Class:
  Antidiabetic agent
  DG02044  Hypoglycemic agent
  DG01794  SGLT2 inhibitor

Classification:
  Anatomical Therapeutic Chemical (ATC) classification > A ALIMENTARY TRACT AND METABOLISM > A10 DRUGS USED IN DIABETES > A10B BLOOD GLUCOSE LOWERING DRUGS, EXCL. INSULINS > A10BK Sodium-glucose co-transporter 2 (SGLT2) inhibitors > A10BK07 Luseogliflozin
  Therapeutic category of drugs in Japan > 3  Agents affecting metabolism > 39  Other agents affecting metabolism > 396  Antidiabetic agents > 3969  Others
  Drug groups > Antidiabetic agent > DG02044  Hypoglycemic agent > DG01794  SGLT2 inhibitor
  Drug classes > Antidiabetic agent > DG01794  SGLT2 inhibitor
  Drug classes > Antidiabetic agent > DG02044  Hypoglycemic agent
  Target-based classification of drugs > Transporters > Solute carrier family > SLC5 > SLC5A2 (SGLT2)
  New drug approvals in Japan [br08318.html] > Drugs with new active ingredients
  New drug approvals in the USA, Europe and Japan [br08328.html] > Approval dates by FDA, EMA and PMDA

Comment:
  Phlorizin derivative
  Therapeutic category: 3969
  ATC code: A10BK07
  Product: D10195<JP>

Cross-references:
  PubChem: 135626913
  LigandBox: D10195
